# (4S)-4-hydroxy-5-phosphooxypentane-2,3-dione aldose-ketose-isomerase
KEGG reaction R10939

Equation:
(4S)-4-Hydroxy-5-phosphooxypentane-2,3-dione <=> 3-Hydroxy-5-phosphooxypentane-2,4-dione

Compounds:
- (4S)-4-Hydroxy-5-phosphooxypentane-2,3-dione (C20959, C5H9O7P)
- 3-Hydroxy-5-phosphooxypentane-2,4-dione (C20960, C5H9O7P)

Enzymes:
- (4S)-4-hydroxy-5-phosphooxypentane-2,3-dione isomerase (EC 5.3.1.32)

Orthologs:
- (4S)-4-hydroxy-5-phosphonooxypentane-2,3-dione isomerase (lsrG, K11530): E. coli lsrG
